1,2-Diacyl-sn-glycerol (1,2-di-(9Z)-octadecenoyl, 18:1(9Z)/18:1(9Z)) (cpd30074) in ModelSEED biochemistry

Formed in:
- H2O + 1,2-di-(9Z)-octadecenoyl-sn-glycerol 3-phosphate <=> Phosphate + 1,2-Diacyl-sn-glycerol (1,2-di-(9Z)-octadecenoyl, 18:1(9Z)/18:1(9Z)) (rxn35009)
- H2O + Triacylglycerol (18:1(9Z)/18:1(9Z)/16:0) <=> H+ + Palmitate + 1,2-Diacyl-sn-glycerol (1,2-di-(9Z)-octadecenoyl, 18:1(9Z)/18:1(9Z)) (rxn35129)
- H2O + Triacylglycerol (18:1(9Z)/18:1(9Z)/18:0) <=> H+ + ocdca + 1,2-Diacyl-sn-glycerol (1,2-di-(9Z)-octadecenoyl, 18:1(9Z)/18:1(9Z)) (rxn35130)
- H2O + Triacylglycerol (18:1(9Z)/18:1(9Z)/18:1(11Z)) <=> H+ + octadecenoate + 1,2-Diacyl-sn-glycerol (1,2-di-(9Z)-octadecenoyl, 18:1(9Z)/18:1(9Z)) (rxn35131)
- H2O + Triacylglycerol (18:1(9Z)/18:1(9Z)/18:1(9Z)) <=> H+ + 1,2-Diacyl-sn-glycerol (1,2-di-(9Z)-octadecenoyl, 18:1(9Z)/18:1(9Z)) + octadecenoate (18:1(9Z)) (rxn35132)
- H2O + Triacylglycerol (18:1(9Z)/18:1(9Z)/18:3(5Z,9Z,12Z)) <=> H+ + 1,2-Diacyl-sn-glycerol (1,2-di-(9Z)-octadecenoyl, 18:1(9Z)/18:1(9Z)) + pinolenic acid (18:3(5Z,9Z,12Z)) (rxn35133)
- H2O + Triacylglycerol (18:1(9Z)/18:1(9Z)/18:4(5Z,9Z,12Z,15Z)) <=> 1,2-Diacyl-sn-glycerol (1,2-di-(9Z)-octadecenoyl, 18:1(9Z)/18:1(9Z)) + coniferonic acid (18:4(5Z,9Z,12Z,15Z)) (rxn35134)
Consumed in:
- Palmitoyl-CoA + 1,2-Diacyl-sn-glycerol (1,2-di-(9Z)-octadecenoyl, 18:1(9Z)/18:1(9Z)) <=> CoA + Triacylglycerol (18:1(9Z)/18:1(9Z)/16:0) (rxn34835)
- octadecanoyl-CoA + 1,2-Diacyl-sn-glycerol (1,2-di-(9Z)-octadecenoyl, 18:1(9Z)/18:1(9Z)) <=> CoA + Triacylglycerol (18:1(9Z)/18:1(9Z)/18:0) (rxn34836)
- 1,2-Diacyl-sn-glycerol (1,2-di-(9Z)-octadecenoyl, 18:1(9Z)/18:1(9Z)) + (11Z)-octadecenoyl-coa <=> CoA + Triacylglycerol (18:1(9Z)/18:1(9Z)/18:1(11Z)) (rxn34837)
- Oleoyl-CoA + 1,2-Diacyl-sn-glycerol (1,2-di-(9Z)-octadecenoyl, 18:1(9Z)/18:1(9Z)) <=> CoA + Triacylglycerol (18:1(9Z)/18:1(9Z)/18:1(9Z)) (rxn34838)
- 1,2-Diacyl-sn-glycerol (1,2-di-(9Z)-octadecenoyl, 18:1(9Z)/18:1(9Z)) + pinolenyl-coa <=> CoA + Triacylglycerol (18:1(9Z)/18:1(9Z)/18:3(5Z,9Z,12Z)) (rxn34839)
- 1,2-Diacyl-sn-glycerol (1,2-di-(9Z)-octadecenoyl, 18:1(9Z)/18:1(9Z)) + coniferonyl-coa <=> CoA + Triacylglycerol (18:1(9Z)/18:1(9Z)/18:4(5Z,9Z,12Z,15Z)) (rxn34840)
- S-Adenosyl-L-methionine + 1,2-Diacyl-sn-glycerol (1,2-di-(9Z)-octadecenoyl, 18:1(9Z)/18:1(9Z)) <=> H+ + 5-Methylthioadenosine + diacylglycerolhomoserine (18:1(9Z)/18:1(9Z)) (rxn34846)
- H2O + 1,2-Diacyl-sn-glycerol (1,2-di-(9Z)-octadecenoyl, 18:1(9Z)/18:1(9Z)) <=> H+ + 1-monoacylglycerol (18:1(9Z)) + octadecenoate (18:1(9Z)) (rxn34875)
- ATP + 1,2-Diacyl-sn-glycerol (1,2-di-(9Z)-octadecenoyl, 18:1(9Z)/18:1(9Z)) <=> ADP + H+ + 1,2-di-(9Z)-octadecenoyl-sn-glycerol 3-phosphate (rxn34890)
- 1,2-Diacyl-sn-glycerol (1,2-di-(9Z)-octadecenoyl, 18:1(9Z)/18:1(9Z)) + 1-(11Z)-octadecenoyl,2-hexadecanoyl-sn-glycerol 3-phosphate <=> 1-octadec-11-enoyl-sn-glycerol 3-phosphate + Triacylglycerol (18:1(9Z)/18:1(9Z)/16:0) (rxn35075)
- 1,2-Diacyl-sn-glycerol (1,2-di-(9Z)-octadecenoyl, 18:1(9Z)/18:1(9Z)) + 1-(9Z)-octadecenoyl,2-hexadecanoyl-sn-glycerol 3-phosphate <=> 1-octadec-9-enoyl-sn-glycerol 3-phosphate + Triacylglycerol (18:1(9Z)/18:1(9Z)/16:0) (rxn35076)
- 1,2-Diacyl-sn-glycerol (1,2-di-(9Z)-octadecenoyl, 18:1(9Z)/18:1(9Z)) + 1-hexadecanoyl,2-(11Z)-octadecenoyl-sn-glycerol 3-phosphate <=> 1-hexadecanoyl-sn-glycerol 3-phosphate + Triacylglycerol (18:1(9Z)/18:1(9Z)/18:1(11Z)) (rxn35077)
- 1,2-Diacyl-sn-glycerol (1,2-di-(9Z)-octadecenoyl, 18:1(9Z)/18:1(9Z)) + 1-(11Z)-octadecenoyl,2-(11Z)-octadecenoyl-sn-glycerol 3-phosphate <=> 1-octadec-11-enoyl-sn-glycerol 3-phosphate + Triacylglycerol (18:1(9Z)/18:1(9Z)/18:1(11Z)) (rxn35078)
- 1,2-Diacyl-sn-glycerol (1,2-di-(9Z)-octadecenoyl, 18:1(9Z)/18:1(9Z)) + 1-(9Z)-octadecenoyl,2-(11Z)-octadecenoyl-sn-glycerol 3-phosphate <=> 1-octadec-9-enoyl-sn-glycerol 3-phosphate + Triacylglycerol (18:1(9Z)/18:1(9Z)/18:1(11Z)) (rxn35079)
- 1-Hexadecanoyl-2-(9Z-octadecenoyl)-sn-glycero-3-phosphate + 1,2-Diacyl-sn-glycerol (1,2-di-(9Z)-octadecenoyl, 18:1(9Z)/18:1(9Z)) <=> 1-hexadecanoyl-sn-glycerol 3-phosphate + Triacylglycerol (18:1(9Z)/18:1(9Z)/18:1(9Z)) (rxn35080)
- 1,2-Diacyl-sn-glycerol (1,2-di-(9Z)-octadecenoyl, 18:1(9Z)/18:1(9Z)) + 1-octadecanoyl,2-(9Z)-octadecenoyl-sn-glycerol 3-phosphate <=> 1-octadecanoyl-sn-glycerol 3-phosphate + Triacylglycerol (18:1(9Z)/18:1(9Z)/18:1(9Z)) (rxn35081)
- 1,2-Diacyl-sn-glycerol (1,2-di-(9Z)-octadecenoyl, 18:1(9Z)/18:1(9Z)) + 1-(11Z)-octadecenoyl,2-(9Z)-octadecenoyl-sn-glycerol 3-phosphate <=> 1-octadec-11-enoyl-sn-glycerol 3-phosphate + Triacylglycerol (18:1(9Z)/18:1(9Z)/18:1(9Z)) (rxn35082)
- 1,2-Diacyl-sn-glycerol (1,2-di-(9Z)-octadecenoyl, 18:1(9Z)/18:1(9Z)) + 1,2-di-(9Z)-octadecenoyl-sn-glycerol 3-phosphate <=> 1-octadec-9-enoyl-sn-glycerol 3-phosphate + Triacylglycerol (18:1(9Z)/18:1(9Z)/18:1(9Z)) (rxn35083)
- CDPethanolamine + 1,2-Diacyl-sn-glycerol (1,2-di-(9Z)-octadecenoyl, 18:1(9Z)/18:1(9Z)) <=> CMP + H+ + phosphatidylethanolamine (18:1(9Z)/18:1(9Z)) (rxn35163)